# UVRAG (UV radiation resistance associated)

Organism: Homo sapiens
Source: PhosphoSitePlus regulatory sites

Modified sites with a known effect (7):
- S498 phosphorylation: GFSGGIPsPDKGHRK | function: protein stabilization; molecular association, regulation | process: carcinogenesis, induced; cell growth, induced; autophagy, inhibited | protein binding: rubicon (induced) | note: interaction with RUBICON supressed Vsp34 kinase activity, endosome-lysosomal degradation of EGFR induced | PMID 25533187
- K517 ubiquitylation: ENERLQYkTPPPSYN | process: autophagy, induced | PMID 30686098
- S522 phosphorylation: QYKTPPPsYNSALAQ | function: molecular association, regulation | process: carcinogenesis, induced; cell growth, induced; autophagy, inhibited; signaling pathway regulation | protein binding: SMURF1 (disrupted); RUBCNL (induced) | note: inhibits Smurf1-mediated ubiquitination at K517 and K559 | PMID 30686098
- Y523 phosphorylation: YKTPPPSyNSALAQP | function: molecular association, regulation | protein binding: SMURF1 (induced) | PMID 30686098
- S550 phosphorylation: KITSLSSsLDTSLDF | function: enzymatic activity, induced | note: alters lysosomal morphology and lysosomal tubulation | PMID 26139536
- K559 ubiquitylation: DTSLDFSkENKKKGE | process: autophagy, induced | PMID 30686098
- S571 phosphorylation: KGEDLVGsLNGGHAN | function: enzymatic activity, induced | note: alters lysosomal morphology and lysosomal tubulation | PMID 26139536

Protein type: Autophagy
UniProt: Q9P2Y5
